RHEA:57724: oxaloacetate decarboxylase (Na(+) extruding)

Enzyme classification: EC 7.2.4.2, oxaloacetate decarboxylase (Na(+) extruding)
Equation: oxaloacetate + 2 Na(+)(in) + H(+) = pyruvate + 2 Na(+)(out) + CO2
Participants:
- oxaloacetate [oxaloacetate(2−)]: CHEBI:16452; formula C4H2O5, charge -2; SMILES O=C([O-])CC(=O)C(=O)[O-]
- H(+) [hydron]: CHEBI:15378; formula H, charge 1; SMILES [H+]
- 2 x Na(+) [sodium(1+)] (inside): CHEBI:29101; formula Na, charge 1; SMILES [Na+]
- pyruvate: CHEBI:15361; formula C3H3O3, charge -1; SMILES CC(=O)C(=O)[O-]
- CO2 [carbon dioxide]: CHEBI:16526; formula CO2, charge 0; SMILES O=C=O
- 2 x Na(+) [sodium(1+)] (outside): CHEBI:29101; formula Na, charge 1; SMILES [Na+]
Reaction SMILES (left to right): O=C([O-])CC(=O)C(=O)[O-].[Na+].[Na+].[H+]>>CC(=O)C(=O)[O-].[Na+].[Na+].O=C=O
Status: approved, transport across a membrane, chemically balanced.
Cross-references: MetaCyc RXN-19736

Enzymes curated in Swiss-Prot (34 proteins, 18 organisms):
- Actinobacillus pleuropneumoniae serotype 5b (strain L20): oadG, Probable oxaloacetate decarboxylase gamma chain (A3N223; by sequence model)
- Actinobacillus pleuropneumoniae serotype 7 (strain AP76): oadG, Probable oxaloacetate decarboxylase gamma chain (B3GYF4; by sequence model)
- Actinobacillus succinogenes (strain ATCC 55618 / DSM 22257 / CCUG 43843 / 130Z): oadG, Probable oxaloacetate decarboxylase gamma chain (A6VL34; by sequence model)
- Escherichia fergusonii (strain ATCC 35469 / DSM 13698 / CCUG 18766 / IAM 14443 / JCM 21226 / LMG 7866 / NBRC 102419 / NCTC 12128 / CDC 0568-73): oadG, Probable oxaloacetate decarboxylase gamma chain (B7LVP2; by sequence model)
- Haemophilus ducreyi (strain 35000HP / ATCC 700724): oadB, Oxaloacetate decarboxylase beta chain (Q9RF98); oadG, Oxaloacetate decarboxylase gamma chain (Q9RFA0)
- Klebsiella pneumoniae: oadG, Oxaloacetate decarboxylase gamma chain (P13155); oadB, Oxaloacetate decarboxylase beta chain (P13156); oadA, Oxaloacetate decarboxylase alpha chain (P13187)
- Klebsiella pneumoniae subsp. pneumoniae (strain ATCC 700721 / MGH 78578): oadG, Probable oxaloacetate decarboxylase gamma chain (A6T4H1; by sequence model)
- Mannheimia succiniciproducens (strain KCTC 0769BP / MBEL55E): oadG, Probable oxaloacetate decarboxylase gamma chain (Q65WL3; by sequence model)
- Pasteurella multocida (strain Pm70): oadB, Probable oxaloacetate decarboxylase beta chain (Q9CL24); oadG, Probable oxaloacetate decarboxylase gamma chain (Q9CL26)
- Salmonella agona (strain SL483): oadG, Probable oxaloacetate decarboxylase gamma chain (B5F736; by sequence model)
- Salmonella paratyphi A (strain ATCC 9150 / SARB42): oadG2, Probable oxaloacetate decarboxylase gamma chain 2 (Q5PJT2; by sequence model); oadG1, Probable oxaloacetate decarboxylase gamma chain 1 (Q5PKI8; by sequence model)
- Salmonella paratyphi B (strain ATCC BAA-1250 / SPB7): oadG, Probable oxaloacetate decarboxylase gamma chain (A9MYH6; by sequence model)
- Salmonella typhi: oadA1, Oxaloacetate decarboxylase alpha chain (Q8XGX8); oadG2, Oxaloacetate decarboxylase gamma chain 2 (Q8Z3E4); oadB2, Oxaloacetate decarboxylase beta chain 2 (Q8Z3E5); oadG1, Oxaloacetate decarboxylase gamma chain 1 (Q8Z9M5); oadB1, Oxaloacetate decarboxylase beta chain 1 (Q8Z9M6)
- Salmonella typhimurium (strain LT2 / SGSC1412 / ATCC 700720): oadG3, Oxaloacetate decarboxylase gamma chain 3 (P58650); oadG1, Oxaloacetate decarboxylase gamma chain 1 (P58651); oadA1, Oxaloacetate decarboxylase alpha chain (Q03030); oadB2, Oxaloacetate decarboxylase beta chain 2 (Q03031); oadG2, Oxaloacetate decarboxylase gamma chain 2 (Q03032); oadB1, Oxaloacetate decarboxylase beta chain 1 (Q8ZRY4)
- Vibrio cholerae serotype O1 (strain ATCC 39315 / El Tor Inaba N16961): oadG2, Probable oxaloacetate decarboxylase gamma chain 2 (Q9KTU4); oadB, Probable oxaloacetate decarboxylase beta chain (Q9KTU5); oadG1, Probable oxaloacetate decarboxylase gamma chain 1 (Q9KUH2)
- Vibrio parahaemolyticus serotype O3:K6 (strain RIMD 2210633): oadG, Probable oxaloacetate decarboxylase gamma chain (Q87LR6; by sequence model)
- Vibrio vulnificus (strain CMCP6): oadG, Probable oxaloacetate decarboxylase gamma chain (Q8DC44; by sequence model)
- Vibrio vulnificus (strain YJ016): oadG, Probable oxaloacetate decarboxylase gamma chain (Q7MHR9; by sequence model)

Literature: PMID:7016536, PMID:7037395
